Caption: Major histocompatibility complex class I (MHC-I) Antigen presentation pathway. Transcription of DNA generates coding and noncoding transcripts, including long non-coding RNA (lncRNAs) with diverse structural features. These transcripts may undergo canonical translation or noncanonical initiation (e.g., non-AUG start codons, small open reading frame (smORFs), or internal ribosome entry site(IRES)-dependent mechanisms), producing lncRNA-derived peptides (lncPEPs). Stable lncPEPs can undergo ubiquitination and degradation by the proteasome or immunoproteasome, whereas unstable or defective ribosomal products (DRiPs) may also be processed by cytoplasmic proteases. The resulting peptides are transported into the endoplasmic reticulum (ER) via transporter associated with antigen processing (TAP) and further trimmed by endoplasmic reticulum aminopeptidase (ERAP). MHC-I molecules are assembled in the ER in association with the peptide-loading complex (including TAP, tapasin, ERp57, calnexin, and calreticulin), enabling stable peptide loading and formation of the peptide–HLA complex (pHLA) complex. The pHLA complex is transported through the Golgi apparatus to the cell surface via exocytosis, where it can be recognized by naive CD8+ T cells, leading to their activation and differentiation into cytotoxic T lymphocytes that mediate antigen-specific immune responses
Paper: Long Non-Coding RNA–Derived Peptides as a Novel Source of Tumor Neoantigens: Expanding the Immunopeptidome Beyond Canonical Coding Regions. Ismael López-Calvo, et al. Biology (Basel). 2026 Apr;15(7). PMC13072341, F1
Pathway figure: Major histocompatibility complex class I (MHC-I) Antigen presentation pathway
